Galactose metabolism in Fusobacterium nucleatum subsp. nucleatum (strain ATCC 25586 / DSM 15643 / BCRC 10681 / CIP 101130 / JCM 8532 / KCTC 2640 / LMG 13131 / VPI 4355)

Class: Carbohydrate metabolism

Member: Galactokinase, gene galK (FN2107), UniProt Q8RHD0, EC 2.7.1.6
  alpha-D-galactose + ATP = alpha-D-galactose 1-phosphate + ADP + H(+) [RHEA:13553]
  Location: Cytoplasm
  Function: Catalyzes the transfer of the gamma-phosphate of ATP to D-galactose to form alpha-D-galactose-1-phosphate (Gal-1-P).
  Evidence for the pathway: by sequence model
Member: Galactose-1-phosphate uridylyltransferase, gene galT (FN2108), UniProt Q8RHC9, EC 2.7.7.12
  alpha-D-galactose 1-phosphate + UDP-alpha-D-glucose = alpha-D-glucose 1-phosphate + UDP-alpha-D-galactose [RHEA:13989]
  Location: Cytoplasm
  Evidence for the pathway: by sequence model
